# PIWIL1 (piwi like RNA-mediated gene silencing 1)

Organism: Homo sapiens
Source: CollecTRI2
Regulator class: candidate transcription cofactor
Content: signed links from curated resources and from text mining of abstracts (ExTRI2); counts in brackets are statements of an increase or a decrease

Activated targets (15):
- POU5F1 (POU class 5 homeobox 1): ExTRI2; PMID 35083142
- SOX2 (SRY-box transcription factor 2): ExTRI2; PMID 35083142
- MMP2 (matrix metallopeptidase 2): ExTRI2; PMID 25269862
- OLIG2 (oligodendrocyte transcription factor 2): ExTRI2; PMID 33406417
- STMN1 (stathmin 1): ExTRI2; PMID 26317901
- EGR2 (early growth response 2): ExTRI2; PMID 31540693
- DNMT3L (DNA methyltransferase 3 like): ExTRI2; PMID 32484162
- CD44 (CD44 molecule (IN blood group)): ExTRI2; PMID 26506848
- MYC (MYC proto-oncogene, bHLH transcription factor): ExTRI2; PMID 33406417
- NANOG (Nanog homeobox): ExTRI2; PMID 35083142
- ALDH1A1 (aldehyde dehydrogenase 1 family member A1): ExTRI2 (2 up, 0 down); PMID 26506848, 23621188
- PIWIL4 (piwi like RNA-mediated gene silencing 4): ExTRI2; PMID 34760405
- IL10 (interleukin 10): ExTRI2; PMID 33633112
- MMP9 (matrix metallopeptidase 9): ExTRI2; PMID 25269862
- PIWIL3 (piwi like RNA-mediated gene silencing 3): ExTRI2; PMID 34760405

Repressed targets (14):
- ACADM (acyl-CoA dehydrogenase medium chain): ExTRI2; PMID 32227582
- BCL2 (BCL2 apoptosis regulator): ExTRI2; PMID 25701955
- BMAL1 (basic helix-loop-helix ARNT like 1): ExTRI2; PMID 31099187
- BTG2 (BTG anti-proliferation factor 2): ExTRI2; PMID 33406417
- CD1A (CD1a molecule): ExTRI2; PMID 26755820
- CDH1 (cadherin 1): ExTRI2; PMID 30128001, 26506848
- CLOCK (clock circadian regulator): ExTRI2; PMID 31099187
- EFNA5 (ephrin A5): ExTRI2; PMID 33389678
- FBXW7 (F-box and WD repeat domain containing 7): ExTRI2; PMID 33406417
- MEG3 (maternally expressed 3): ExTRI2; PMID 29499952
- PLIN3 (perilipin 3): ExTRI2; PMID 37503320
- PTEN (phosphatase and tensin homolog): ExTRI2 (0 up, 2 down); PMID 26056945
- RNF8 (ring finger protein 8): ExTRI2; PMID 34058501
- RRM2 (ribonucleotide reductase regulatory subunit M2): ExTRI2; PMID 30362638

Targets with no sign in the literature, given a positive sign by the database's default rules (26):
- ATF2 (activating transcription factor 2): ExTRI2; PMID 22541438
- ABL1 (ABL proto-oncogene 1, non-receptor tyrosine kinase): ExTRI2; PMID 30598579
- TGFBR2 (transforming growth factor beta receptor 2): ExTRI2; PMID 26847393
- CDK4 (cyclin dependent kinase 4): ExTRI2; PMID 26847393
- CDK6 (cyclin dependent kinase 6): ExTRI2; PMID 26847393
- PDE4D (phosphodiesterase 4D): ExTRI2; PMID 30598579
- CDKN1B (cyclin dependent kinase inhibitor 1B): ExTRI2; PMID 33406417
- DES (desmin): ExTRI2; PMID 36002675
- SMAD2 (SMAD family member 2): ExTRI2; PMID 30598579
- GLI1 (GLI family zinc finger 1): ExTRI2; PMID 37657666
- DOCK2 (dedicator of cytokinesis 2): ExTRI2; PMID 30598579
- LPAR1 (lysophosphatidic acid receptor 1): ExTRI2; PMID 30598579
- VIM (vimentin): ExTRI2; PMID 30128001
- DACH1 (dachshund family transcription factor 1): ExTRI2; PMID 30598579
- DDX6 (DEAD-box helicase 6): ExTRI2; PMID 35464758
- CDK8 (cyclin dependent kinase 8): ExTRI2; PMID 26847393
- CDH2 (cadherin 2): ExTRI2; PMID 30128001
- C1orf94 (chromosome 1 open reading frame 94): ExTRI2; PMID 37069605
- SNAI1 (snail family transcriptional repressor 1): ExTRI2; PMID 30128001
- ABL2 (ABL proto-oncogene 2, non-receptor tyrosine kinase): ExTRI2; PMID 30598579
- DNMT1 (DNA methyltransferase 1): ExTRI2; PMID 26056945
- WASF3 (WASP family member 3): ExTRI2; PMID 30598579
- ZNF503 (zinc finger protein 503): ExTRI2; PMID 30598579
- CCNB1 (cyclin B1): ExTRI2; PMID 20037601
- TGFBR1 (transforming growth factor beta receptor 1): ExTRI2; PMID 26847393
- GMIP (GEM interacting protein): ExTRI2; PMID 33227088
